Pathway: phosphatidylethanolamine biosynthesis
Organism: Burkholderia thailandensis (strain ATCC 700388 / DSM 13276 / CCUG 48851 / CIP 106301 / E264)

Class: Phospholipid metabolism

Sub-pathway: phosphatidylethanolamine from CDP-diacylglycerol
Step 2 of 2: Phosphatidylserine decarboxylase proenzyme, gene psd (BTH_I1048), UniProt Q2SZP7, EC 4.1.1.65
  a 1,2-diacyl-sn-glycero-3-phospho-L-serine + H(+) = a 1,2-diacyl-sn-glycero-3-phosphoethanolamine + CO2 [RHEA:20828]
  Cofactors: pyruvate
  Location: Cell membrane; Peripheral membrane protein
  Evidence for the pathway: by sequence model
